Pathway: lipoprotein biosynthesis (signal peptide cleavage)
Organism: Streptomyces griseus subsp. griseus (strain JCM 4626 / CBS 651.72 / NBRC 13350 / KCC S-0626 / ISP 5235)

Class: Protein modification

Member: Lipoprotein signal peptidase, gene lspA (SGR_5431), UniProt B1W0K0, EC 3.4.23.36
  Release of signal peptides from bacterial membrane prolipoproteins. Hydrolyzes -Xaa-Yaa-Zaa-|-(S,diacylglyceryl)Cys-, in which Xaa is hydrophobic (preferably Leu), and Yaa (Ala or Ser) and Zaa (Gly or Ala) have small, neutral side chains.
  Location: Cell membrane; Multi-pass membrane protein
  Evidence for the pathway: by sequence model
